Selenocysteinyl-tRNA(Sec) biosynthesis in Corynebacterium diphtheriae (strain ATCC 700971 / NCTC 13129 / Biotype gravis)

Class: Aminoacyl-tRNA biosynthesis

Sub-pathway: L-seryl-tRNA(Sec) from L-serine and tRNA(Sec)
Step 1 of 1: Serine--tRNA ligase, gene serS (DIP2240), UniProt Q6NEN2, EC 6.1.1.11
  tRNA(Ser) + L-serine + ATP = L-seryl-tRNA(Ser) + AMP + diphosphate + H(+) [RHEA:12292]
  tRNA(Sec) + L-serine + ATP = L-seryl-tRNA(Sec) + AMP + diphosphate + H(+) [RHEA:42580]
  Location: Cytoplasm
  Evidence for the pathway: by sequence model
